Organism: Homo sapiens

Ligands in cell-cell communication lists:
1. CADM1 (Cell adhesion molecule 1): listed by Baccin 2019 (via LIANA), CellChatDB v2, CellPhoneDB v5, ConnectomeDB2025, ICELLNET v2, NicheNet v1, NicheNet v2, OmniPath ligrecextra, connectomeDB2020; CADM signalling; cell-cell contact; Adhesion by CADM; adhesion-adhesion; plasma membrane ligand; inferred from the human pair; predicted; PMID 22703826, 17823505
2. CADM3 (Cell adhesion molecule 3): listed by Baccin 2019 (via LIANA), CellChatDB v2, CellPhoneDB v5, ConnectomeDB2025, ICELLNET v2, NicheNet v1, NicheNet v2, OmniPath ligrecextra, connectomeDB2020; CADM signalling; cell-cell contact; Adhesion by CADM; adhesion-adhesion; plasma membrane ligand; inferred from the human pair; predicted; PMID 15741237, 17823505
3. NECTIN1 (Nectin-1): listed by CellCall (via LIANA), CellChatDB (via LIANA), CellPhoneDB v5, ConnectomeDB2025, LRdb, NicheNet v1, NicheNet v2, connectomeDB2020; Adhesion by Nectin; adhesion-adhesion; plasma membrane; secreted ligand; predicted; PMID 12740392, 11544254, 12011057
4. NECTIN2 (Nectin-2): listed by Baccin 2019 (via LIANA), CellCall (via LIANA), CellPhoneDB v5, LRdb, NicheNet v1, NicheNet v2, connectomeDB2020; Adhesion by Nectin; adhesion-adhesion; plasma membrane ligand; PMID 19011627, 12740392, 12011057, 11544254
5. PVR (Poliovirus receptor): listed by ConnectomeDB2025, HPMR (via LIANA), LRdb, NicheNet v1, NicheNet v2, connectomeDB2020; plasma membrane; secreted ligand; predicted; PMID 12011057, 11544254, 19011627
6. AFDN (Afadin): listed by CellTalkDB, Cellinker (via LIANA), OmniPath ligrecextra, connectomeDB2020; plasma membrane ligand; PMID 25263091, 10744716, 11024295, 15811349
7. CD34 (Hematopoietic progenitor cell antigen CD34): listed by Cellinker (via LIANA), NicheNet v2
8. GUCY2D (Retinal guanylyl cyclase 1): listed by Cellinker (via LIANA), NicheNet v2
9. TIGIT (T-cell immunoreceptor with Ig and ITIM domains): listed by NicheNet v1, NicheNet v2; most lists have ligand and receptor the other way round; predicted
10. MLLT4: listed by LRdb
11. [this receptor] (Nectin-3): listed by connectomeDB2020; plasma membrane ligand; PMID 11544254

Receptor: NECTIN3
Protein name: Nectin-3